NEUROD4 (neuronal differentiation 4)
Homo sapiens, CollecTRI

Content: signed transcription factor to target gene interactions collected from curated and text-mined resources

Targets with no sign in the literature, counted as activated by default (4):
- FGFR1 (fibroblast growth factor receptor 1): ExTRI; PMID 24588869
- KRT9 (keratin 9): ExTRI; PMID 24588869
- ME3 (malic enzyme 3): ExTRI; PMID 24588869
- VIPR1 (vasoactive intestinal peptide receptor 1): ExTRI; PMID 19729043
